MNXR156063: Enoyl-CoA hydratase (16:2(2E,9Z))

Reaction: 3-hydroxy-(9Z)-hexadecenoyl-CoA = (2E,9Z)-hexadecadienoyl-CoA + H2O
Not balanced or not checked.

The same reaction in each source database:
- BiGG ECH162_2E9Z_m (Enoyl-CoA hydratase (16:2(2E,9Z))): 3-hydroxy-(9Z)-hexadecenoyl-CoA = H2O H2O + (2E,9Z)-hexadecadienoyl-CoA
